Organism: Homo sapiens
Source: TCDB, family

Members (4):
1. NCBP1, NCBP2, PHAX, RAN

Category: Small Nuclear RNA Exporter (snRNA-E)